Pathway: L-proline degradation into L-glutamate
Organism: Staphylococcus epidermidis (strain ATCC 35984 / DSM 28319 / BCRC 17069 / CCUG 31568 / BM 3577 / RP62A)

Class: Amino-acid degradation

Sub-pathway: L-glutamate from L-proline
Step 2 of 2: 1-pyrroline-5-carboxylate dehydrogenase, gene rocA (SERP2128), UniProt Q5HL59, EC 1.2.1.88
  L-glutamate 5-semialdehyde + NAD(+) + H2O = L-glutamate + NADH + 2 H(+) [RHEA:30235]
  Evidence for the pathway: by sequence model
